Relations of Homo sapiens USP17L13 in Comparative Toxicogenomics Database, through Pathway Commons

USP17L13 is affected by 2-palmitoylglycerol [PMID 37199045].